mecoprop
Caenorhabditis elegans, Comparative Toxicogenomics Database, MeSH C008340

Effects on cell and tissue processes:
- mecoprop results in decreased hatching, in Ovum (PMID 26987796)
